Candidate Homo sapiens genes, from OCR of the figure and alias matching: HBEGF, HGF, EGFR, PDGFD, VEGFA, CXCR4, STAT3, VEGFC

Caption: Interactions between CAFs and CCA cells. CAFs release HGF, TGF-β1, HB-EGF and SDF-1 to enhance the malignant phenotype of CCA cells. HB-EGF, released by CAFs, can interact with EGFR on the plasma membrane of CCA cells to activate EGFR and stimulate ERK and STAT3, leading to the nuclear translocation of β-catenin and the disruption of adherens junction complexes with E-cadherin internalization, triggering a transcriptional program involved in tumor progression. CAF-derived SDF-1 binds to CXCR4 on CCA cells in a paracrine manner, which stimulates ERK1/2 and AKT signaling to increase the invasive ability of CCA. The HGF interaction with MET ligand expressed by CCA cells can activate ERK signaling pathway to accelerate tumor growth. PDGF-D released by CCA cells interacting with the cognate receptor PDGFRβ presenting in fibroblasts contributes to fibroblast aggregation. PDGF-D can stimulate fibroblast to secrete VEGF-A and VEGF-C, that increase the generation of tumor lymphangiogenesis pronouncedly and lead to invasion of tumor cells in lymphatic vessels. In turn, binding of CAF-secreted PDGF-BB to PDGFRβ in CCA cells can activate the Hedgehog signaling to promote tumor proliferation and metastasis. CCA, cholangiocarcinoma; CAF, cancer-associated fibroblasts; HGF, hepatocyte growth factor; HB-EGF, heparin-binding epidermal growth factor; SDF-1, stromal cell-derived factor-1; CXCR4, C-X-C chemokine receptor 4; PDGF, platelet-derived growth factor; VEGF, vascular endothelial growth factor.
Paper: Tumor immune microenvironment and the current immunotherapy of cholangiocarcinoma (Review). Siqi Yang, et al. Int J Oncol. 2023 Dec;63(6). PMC10631767, F1
Pathway figure: Interactions between CAFs and CCA cells
